phosphoribosyl-ATP pyrophosphohydrolase (hisE, PA5067)

Organism: Pseudomonas aeruginosa PAO1
Location: Cytoplasmic
General function: histidine biosynthetic process
Specific function: phosphoribosyl-ATP diphosphatase activity